Atrial natriuretic peptide receptor 2 (gene NPR2, UniProt P20594, HMDBP01063, locus 9p21-p12); also called ANP-B, ANPR-B, Atrial natriuretic peptide receptor type B, GC-B, Guanylate cyclase B, NPR-B

Organism: Homo sapiens
EC: 4.6.1.2
Location: Membrane; Single-pass type I membrane protein
General function: Involved in phosphorus-oxygen lyase activity
Specific function: Receptor for the C-type natriuretic peptide NPPC/CNP hormone. Has guanylate cyclase activity upon binding of its ligand. May play a role in the regulation of skeletal growth.
Domains: Guanylate_cyc (PF00211), ANF_receptor (PF01094), Pkinase_Tyr (PF07714)

Reactions
reaction R00434 (experimental data)

Pathways
Purine metabolism (map00230); Vascular smooth muscle contraction (map04270)

Associated metabolites
Guanosine triphosphate; Guanosine monophosphate; Pyrophosphate; Cyclic GMP; Phosphate; Erythrityl Tetranitrate (PMID 17139284, 17016423, 19406636)

Gene Ontology
Biological process: cellular response to granulocyte macrophage colony-stimulating factor stimulus; regulation of blood pressure; intracellular signal transduction; receptor guanylyl cyclase signaling pathway; bone development; ossification
Cellular component: integral to membrane; plasma membrane; intracellular
Component: cell part; membrane
Function: peptide receptor activity, g-protein coupled; peptide receptor activity; protein kinase activity; phosphorus-oxygen lyase activity; receptor activity; purine nucleoside binding; nucleoside binding; adenyl nucleotide binding; adenyl ribonucleotide binding; atp binding; lyase activity; kinase activity; transferase activity, transferring phosphorus-containing groups; transferase activity; molecular transducer activity; signal transducer activity; binding; catalytic activity
Molecular function: GTP binding; ATP binding; peptide hormone binding; transmembrane signaling receptor activity; guanylate cyclase activity; hormone binding; natriuretic peptide receptor activity; protein kinase activity
Process: intracellular signaling pathway; signaling; signaling pathway; phosphorylation; phosphate metabolic process; phosphorus metabolic process; nucleoside monophosphate metabolic process; nucleoside monophosphate biosynthetic process; metabolic process; nitrogen compound metabolic process; cellular nitrogen compound metabolic process; nucleobase, nucleoside, nucleotide and nucleic acid metabolic process; nucleobase, nucleoside and nucleotide metabolic process; nucleoside phosphate metabolic process; cyclic nucleotide biosynthetic process; nucleotide metabolic process; protein amino acid phosphorylation; cellular metabolic process

References
PMID 15489334, PMID 15164053, PMID 14759258, PMID 17344846, PMID 2570358, PMID 10082481, PMID 10073597, PMID 1660465, PMID 1672777, PMID 15146390